Relations of Homo sapiens ADH4 in Recon X, through Pathway Commons
The pairs below are inferred automatically from reactions and complexes. Any citations are for those, not for the pair itself.

ADH4 catalyses a step that follows the step catalysed by ACAA2 [PMID 7649996, 7775433, 7923814, 9469587, 9568246, 9819701 and 8 more]; ACADL [PMID 1047780, 8973539, 11135616]; ACADM [PMID 1047780, 2565344, 3035565, 8973539, 9819701, 11135616 and 2 more]; ACADS [PMID 2565344, 3035565, 20195903, 20490924]; ACADSB [PMID 1047780, 8973539, 11135616]; ACADVL [PMID 20195903, 20490924]; ACAT1 [PMID 676035]; ACOT2 [PMID 9153233, 10092594, 10578051, 10817395, 10944470, 11013297 and 4 more]; ACOT7 [PMID 9153233, 10092594, 10578051, 10817395, 10944470, 11013297 and 4 more]; ACOX1 [PMID 1047780, 8973539, 11135616]; ACSL1 [PMID 9784915, 10479480, 10675551, 11707336]; ACSL3 [PMID 9784915, 10479480, 10675551, 11707336]; ACSL4 [PMID 9784915, 10479480, 10675551, 11707336]; ACSL5 [PMID 9784915, 10479480, 10675551, 11707336]; ACSS1 [PMID 4326157, 11150295]; ADH1A [PMID 2296157, 4436331, 8460164, 9806434, 9823300, 11128434 and 4 more]; ADH1B [PMID 2296157, 4436331, 8460164, 9806434, 9823300, 11128434 and 4 more]; ADH1C [PMID 2296157, 4436331, 8460164, 9806434, 9823300, 11128434 and 4 more]; ADH5 [PMID 2296157, 4436331, 8460164, 9806434, 9823300, 11128434 and 4 more]; ADH6 [PMID 2296157, 4436331, 8460164, 9806434, 9823300, 11128434 and 4 more]; ADH7 [PMID 2296157, 4436331, 8460164, 9806434, 9823300, 11128434 and 4 more]; ADHFE1 [PMID 2296157, 4436331, 8460164, 9806434, 9823300, 11128434 and 4 more]; AKR1A1 [PMID 1537826, 2296157, 9823300, 12071861, 15987839]; AKR1B1 [PMID 1537826, 2296157, 9823300, 12071861, 15987839]; AKR7A2 [PMID 1537826, 2296157, 9823300, 12071861, 15987839].
ADH4 catalyses a step that follows the step catalysed by ALAS1 [PMID 2263504]; ALAS2 [PMID 2263504]; ALDH3B1 [PMID 3466164, 10424772, 12616643]; ALDH3B2 [PMID 3466164, 10424772, 12616643]; ALDH6A1 [PMID 1527093, 6418146, 10947204]; AOC1 [PMID 4436331, 8460164, 9131641, 9806434, 11128434, 11136547 and 3 more]; AOC2 [PMID 3466164, 8920635, 9653080, 15035803]; AOC3 [PMID 2296157, 3466164, 4436331, 8460164, 8920635, 9131641 and 13 more]; APRT [PMID 6014, 20958, 2296157, 4383524, 4391087, 7107625 and 7 more]; BCKDHB [PMID 2699399, 9665099]; CPT2; CRAT [PMID 3759988, 11257506]; CS [PMID 9933076, 16006620]; CYP2C18 [PMID 8110777, 9806434, 11128434, 11762128, 12592711, 15579107]; CYP2E1 [PMID 1537826, 2296157, 8853285, 9823300, 12071861, 15987839 and 1 more]; DLD [PMID 12372595, 16436377]; ECHS1 [PMID 8188708, 11580916, 20195903, 20490924]; ENPP1 [PMID 1121274, 1679347, 3194209, 6378901, 8241273]; ENTPD1 [PMID 31912, 237878, 4380255, 4436331, 7592562, 8460164 and 8 more]; ENTPD2 [PMID 31912, 237878, 4380255, 4436331, 8460164, 8981046 and 3 more]; ENTPD3 [PMID 31912, 237878, 4380255, 4436331, 7592562, 8460164 and 8 more]; ENTPD8 [PMID 31912, 237878, 4380255, 4436331, 7592562, 8460164 and 8 more]; EPX [PMID 4436331, 8460164, 9806434, 10464338, 11128434, 11762128 and 1 more]; ESD [PMID 4436331, 8460164]; GCAT [PMID 2263504, 10712613].
ADH4 catalyses a step that follows the step catalysed by GLO1 [PMID 7684374, 8449929]; GLYAT [PMID 657530, 3707752, 10079066, 10903396, 11406611]; GPX2 [PMID 4436331, 8460164, 15802613, 17015272, 17015273]; GPX4 [PMID 4436331, 8460164, 15802613, 17015272, 17015273]; GSR [PMID 4436331, 8460164, 10708558]; GSS [PMID 4436331, 8460164]; HADH [PMID 20195903, 20490924]; HADHB [PMID 7649996, 7775433, 7923814, 9469587, 9568246, 9819701 and 8 more]; HAGH [PMID 4436331, 8460164, 8550579, 15117945]; HMGCL [PMID 11129331]; HMGCS2 [PMID 7893153]; HPRT1 [PMID 6014, 20958, 2296157, 4383524, 4391087, 7107625 and 7 more]; MAOA [PMID 3466164, 8920635, 9653080, 11812236, 15035803]; MAOB [PMID 3466164, 8920635, 9653080, 15035803]; MCAT [PMID 12882974]; MCCC1 [PMID 7059658]; MCCC2 [PMID 7059658]; MECR [PMID 4436331, 8460164, 9639574, 15845418, 16600197]; MLYCD [PMID 12123667, 12955715]; NAGS [PMID 7126172, 8898873, 12459178, 12594532]; NME1 [PMID 1968061, 3511062, 4436331, 8460164]; NME1-NME2 [PMID 1968061, 3511062, 4436331, 8460164]; NME2 [PMID 1968061, 3511062, 4436331, 8460164]; NME3 [PMID 1968061, 3511062, 4436331, 8460164]; NME4 [PMID 1968061, 3511062, 4436331, 8460164].
ADH4 catalyses a step that follows the step catalysed by NME5 [PMID 1968061, 3511062, 4436331, 8460164]; NME6 [PMID 1968061, 3511062, 4436331, 8460164]; NME7 [PMID 1968061, 3511062, 4436331, 8460164]; PANK1 [PMID 1121274, 1679347, 3194209, 6378901, 8241273]; PANK2 [PMID 1121274, 1679347, 3194209, 6378901, 8241273]; PANK3 [PMID 1121274, 1679347, 3194209, 6378901, 8241273]; PANK4 [PMID 1121274, 1679347, 3194209, 6378901, 8241273]; PDHA1 [PMID 12372595, 16436377]; PDHA2 [PMID 12372595, 16436377]; PDHB [PMID 12372595, 16436377]; PDHX [PMID 12372595, 16436377]; PECR [PMID 4436331, 8460164, 9639574, 15845418, 16600197]; PKLR [PMID 1968061, 3511062, 4436331, 8460164]; PKM [PMID 1968061, 3511062, 4436331, 8460164]; PTGR3 [PMID 2296157, 4436331, 8460164, 9806434, 9823300, 11128434 and 4 more]; SCD [PMID 8076640, 9620315]; SCD5 [PMID 8076640, 9620315]; SCP2 [PMID 10706581]; SDS [PMID 34392, 6151837, 7696329, 11322891, 12545200, 16951743]; SLC25A16 [PMID 14598172]; SLC7A9 [PMID 4436331, 8460164, 11076394, 11076396, 14579113]; SPR [PMID 1735445, 1988962, 2355017, 6361812, 7892212]; SUCLA2 [PMID 9765291, 13783048]; SUCLG1 [PMID 9765291, 13783048]; SUCLG2 [PMID 9765291, 13783048].
ADH4 catalyses a step that follows the step catalysed by TUBA8 [PMID 8188708, 11580916].
ADH4 catalyses a step that precedes the step catalysed by ACAA2 [PMID 7649996, 7775433, 7923814, 9469587, 9568246, 9819701 and 8 more]; ACACB [PMID 10677481]; ACADL [PMID 1047780, 8973539, 11135616]; ACADM [PMID 1047780, 2565344, 3035565, 8973539, 9819701, 11135616 and 2 more]; ACADS [PMID 2565344, 3035565, 20195903, 20490924]; ACADSB [PMID 1047780, 8973539, 11135616]; ACADVL [PMID 20195903, 20490924]; ACAT1 [PMID 676035]; ACOT2 [PMID 9153233, 10092594, 10578051, 10817395, 10944470, 11013297 and 4 more]; ACOT7 [PMID 9153233, 10092594, 10578051, 10817395, 10944470, 11013297 and 4 more]; ACOX1 [PMID 1047780, 8973539, 11135616]; ACSL1 [PMID 9784915, 10479480, 10675551, 11707336]; ACSL3 [PMID 9784915, 10479480, 10675551, 11707336]; ACSL4 [PMID 9784915, 10479480, 10675551, 11707336]; ACSL5 [PMID 9784915, 10479480, 10675551, 11707336]; ACSM1 [PMID 3297476, 11470804]; ACSS1 [PMID 4326157, 11150295]; ADH1A [PMID 2296157, 4436331, 8460164, 9806434, 9823300, 11128434 and 4 more]; ADH1B [PMID 2296157, 4436331, 8460164, 9806434, 9823300, 11128434 and 6 more]; ADH1C [PMID 2296157, 4436331, 8460164, 9806434, 9823300, 11128434 and 4 more]; ADH5 [PMID 2296157, 4436331, 8460164, 9806434, 9823300, 11128434 and 4 more]; ADH6 [PMID 2296157, 4436331, 8460164, 9806434, 9823300, 11128434 and 4 more]; ADH7 [PMID 2296157, 4436331, 8460164, 9806434, 9823300, 11128434 and 4 more]; ADHFE1 [PMID 2296157, 4436331, 8460164, 9806434, 9823300, 11128434 and 4 more]; AKR1A1 [PMID 1537826, 2296157, 9823300, 12071861, 15987839].
ADH4 catalyses a step that precedes the step catalysed by AKR1B1 [PMID 1537826, 2296157, 9823300, 12071861, 15987839]; AKR7A2 [PMID 1537826, 2296157, 9823300, 12071861, 15987839]; ALDH1A1 [PMID 9982, 224930, 270680, 427099, 1755855, 1889753 and 30 more]; ALDH1A2 [PMID 1889753, 2296157, 2935875, 3013304, 6487654, 8493914 and 13 more]; ALDH1A3 [PMID 1889753, 2296157, 2935875, 3013304, 3466164, 6487654 and 15 more]; ALDH3A1 [PMID 2296157, 3466164, 6487654, 9823300, 10424772, 11762128 and 6 more]; ALDH3A2 [PMID 2296157, 6487654, 9823300, 11762128, 12071861, 12592711 and 2 more]; ALDH3B1 [PMID 2296157, 3466164, 6487654, 9823300, 10424772, 11762128 and 4 more]; ALDH3B2 [PMID 2296157, 3466164, 6487654, 9823300, 10424772, 11762128 and 4 more]; ALDH6A1 [PMID 1527093, 6418146, 10947204]; ALDH7A1 [PMID 2296157, 6487654, 9823300, 11762128, 12071861, 12592711 and 2 more]; ALDH9A1 [PMID 2296157, 6487654, 9823300, 11762128, 12071861, 12592711 and 4 more]; APRT [PMID 6014, 20958, 2296157, 4383524, 4391087, 7107625 and 5 more]; BCKDHA [PMID 1429740, 2914958]; BCKDHB [PMID 1429740, 2699399, 2914958, 9665099]; CPT2 [PMID 1528846, 1988962, 11274214]; CRAT [PMID 3759988, 11257506]; CS [PMID 9933076, 16006620]; DBT [PMID 1429740, 2914958]; DLD [PMID 1429740, 1542694, 2914958, 12372595, 16436377]; DLST [PMID 1542694]; ECHS1 [PMID 20195903, 20490924]; ENPP1 [PMID 1121274, 1679347, 3194209, 6378901, 8241273]; ENTPD1 [PMID 31912, 237878, 4380255, 4436331, 7592562, 8460164 and 4 more]; ENTPD2 [PMID 31912, 237878, 4380255, 4436331, 8460164, 8981046 and 3 more].
ADH4 catalyses a step that precedes the step catalysed by ENTPD3 [PMID 31912, 237878, 4380255, 4436331, 7592562, 8460164 and 4 more]; ENTPD8 [PMID 31912, 237878, 4380255, 4436331, 7592562, 8460164 and 4 more]; ESD [PMID 4436331, 8460164]; GCAT [PMID 10712613]; GGT1 [PMID 4436331, 8460164, 15469854]; GLO1 [PMID 2296157, 4436331, 7684374, 8449929, 8460164, 15987839]; GLYAT [PMID 657530, 3707752, 10079066, 10903396, 11406611]; GMPS [PMID 4073493]; GPX2 [PMID 4436331, 8460164, 15802613, 17015272, 17015273]; GPX4 [PMID 4436331, 8460164, 15802613, 17015272, 17015273]; HADH [PMID 20195903, 20490924]; HADHB [PMID 7649996, 7775433, 7923814, 9469587, 9568246, 9819701 and 8 more]; HAGH [PMID 8550579, 15117945]; HMGCS2 [PMID 7893153]; HPRT1 [PMID 6014, 20958, 2296157, 4383524, 4391087, 7107625 and 5 more]; MCAT [PMID 12882974]; MCCC1 [PMID 7059658]; MCCC2 [PMID 7059658]; MECR [PMID 4436331, 8460164, 9639574, 15845418, 16600197]; NAGS [PMID 7126172, 8898873, 12459178, 12594532]; NME1 [PMID 1968061, 3511062, 4436331, 8460164]; NME1-NME2 [PMID 1968061, 3511062, 4436331, 8460164]; NME2 [PMID 1968061, 3511062, 4436331, 8460164]; NME3 [PMID 1968061, 3511062, 4436331, 8460164]; NME4 [PMID 1968061, 3511062, 4436331, 8460164].
ADH4 catalyses a step that precedes the step catalysed by NME5 [PMID 1968061, 3511062, 4436331, 8460164]; NME6 [PMID 1968061, 3511062, 4436331, 8460164]; NME7 [PMID 1968061, 3511062, 4436331, 8460164]; OGDH [PMID 1542694]; PANK1 [PMID 1121274, 1679347, 3194209, 6378901, 8241273]; PANK2 [PMID 1121274, 1679347, 3194209, 6378901, 8241273]; PANK3 [PMID 1121274, 1679347, 3194209, 6378901, 8241273]; PANK4 [PMID 1121274, 1679347, 3194209, 6378901, 8241273]; PDHA1 [PMID 12372595, 16436377]; PDHA2 [PMID 12372595, 16436377]; PDHB [PMID 12372595, 16436377]; PDHX [PMID 1542694, 12372595, 16436377]; PECR [PMID 4436331, 8460164, 9639574, 15845418, 16600197]; PKLR [PMID 1968061, 3511062, 4436331, 8460164]; PKM [PMID 1968061, 3511062, 4436331, 8460164]; PTGR3 [PMID 2296157, 4436331, 8460164, 9806434, 9823300, 11128434 and 4 more]; SCD [PMID 8076640, 9620315]; SCD5 [PMID 8076640, 9620315]; SCP2 [PMID 10706581]; SDS [PMID 34392, 6151837, 7696329, 11322891, 12545200, 16951743]; SLC25A16 [PMID 14598172]; SLC7A9 [PMID 4436331, 8460164, 11076394, 11076396, 14579113]; SPR [PMID 1735445, 1988962, 2355017, 6361812, 7892212]; SUCLA2 [PMID 9765291, 13783048]; SUCLG1 [PMID 9765291, 13783048].
ADH4 catalyses a step that precedes the step catalysed by SUCLG2 [PMID 9765291, 13783048].
ADH4 controls consumption of (R)-S-lactoylglutathionate(1-); (R)-lactaldehyde; (R)-propane-1,2-diol [PMID 2296157, 9823300, 12071861, 15987839]; (S)-lactaldehyde [PMID 2296157, 15987839]; (S)-propane-1,2-diol [PMID 2296157, 15987839]; 3,4-dihydroxymandelaldehyde [PMID 3466164]; 3,4-dihydroxyphenylethyleneglycol [PMID 3466164]; 3-oxooleoyl-CoA; S-formylglutathionate(1-) [PMID 4436331, 8460164]; acetyl-CoA(4-); coenzyme A(4-); ethanol [PMID 9982, 270680, 427099, 1755855, 1985938, 4504607 and 11 more]; formaldehyde [PMID 4436331, 8460164, 9806434, 11128434, 11762128, 12592711]; glutathionate(1-) [PMID 4436331, 8460164]; methanol [PMID 9806434, 11128434, 11762128, 12592711]; methylglyoxal [PMID 2296157, 9823300, 12071861, 15987839]; palmitoleoyl-CoA(4-); sphinganine 1-phosphate(1-) [PMID 7575445].
ADH4 controls production of (R)-S-lactoylglutathionate(1-); (R)-lactaldehyde [PMID 2296157, 9823300, 12071861, 15987839]; (S)-lactaldehyde [PMID 2296157, 15987839]; 3,4-dihydroxymandelaldehyde [PMID 3466164]; 3,4-dihydroxyphenylethyleneglycol [PMID 3466164]; 3-oxooleoyl-CoA; S-formylglutathionate(1-) [PMID 4436331, 8460164]; acetaldehyde [PMID 9982, 270680, 427099, 1755855, 1985938, 4504607 and 8 more]; acetyl-CoA(4-); coenzyme A(4-); formaldehyde [PMID 4436331, 8460164, 9806434, 11128434, 11762128, 12592711]; glutathionate(1-) [PMID 4436331, 8460164]; methanol [PMID 9806434, 11128434, 11762128, 12592711]; methylglyoxal [PMID 2296157, 15987839]; palmitoleoyl-CoA(4-); sebacic acid; sphinganine(1+) [PMID 7575445]; volemitol [PMID 15060085].
ADH4 is in a complex with ALDH3A2.